A human gene variant entry

Variations
mutations; OmimVar: 607664

Networks
Glycosaminoglycan degradation (nt06012)

Diseases
Mucopolysaccharidosis type III (H00130)

This variant is GNS deficiency.
KEGG variant 2799v1, Homo sapiens
Type: Loss of function
Gene: GNS  glucosamine (N-acetyl)-6-sulfatase

References
Kresse H et al. Sanfilippo disease type D: deficiency of N-acetylglucosamine-6-sulfate sulfatase required for heparan sulfate degradation. Proc Natl Acad Sci U S A 77:6822-6 (1980) PMID:6450420
Beesley CE et al. Sanfilippo syndrome type D: identification of the first mutation in the N-acetylglucosamine-6-sulphatase gene. J Med Genet 40:192-4 (2003) doi:10.1136/jmg.40.3.192
Mok A et al. Genomic basis of mucopolysaccharidosis type IIID (MIM 252940) revealed by sequencing of GNS encoding N-acetylglucosamine-6-sulfatase. Genomics 81:1-5 (2003) doi:10.1016/S0888-7543(02)00014-9
